Text mining of the figure suggests these Homo sapiens genes: TRADD, C2, TRAF2, TRAF5, RIPK1, RIPK3, FADD, MLKL, ZBP1
Text mining of the figure suggests these Mus musculus genes: Tradd, C2, Traf2, Traf5, Ripk1, Ripk3, Fadd, Mlkl, Zbp1

Caption: HSV1 manipulates the necroptosis pathway in a species-specific manner. Triggering of necroptosis via several upstream signaling pathways is dependent on the activation of the RHIM-containing protein RIPK3 which, in turn, mediates MLKL oligomerization and translocation to the plasma membrane resulting pore formation and ultimately cell death (see text). HSV1 manipulates the necroptosis pathway through virus-encoded ICP6 RHIM-mediated interaction with RHIM-containing host proteins, but the outcome of this interaction results in species-specific outcomes. In HSV1-infected human cells, ICP6 acts as a RHIM competitive inhibitor and restricts necroptosis by sequestering RIPK3 from its cellular partners ZBP1 and RIPK1. In contrast, ICP6 expression in HSV1-infected mouse cells results in ICP6 RHIM dependent recruitment of RIPK3 that drives necroptosis. HSV1 infection triggers RIPK3-mediated necroptosis via ZBP1 sensing z-form RNA in both human and mouse cells.
Paper: Programmed Cell Death-Dependent Host Defense in Ocular Herpes Simplex Virus Infection. Hongyan Guo, et al. Front Microbiol. 2022;13:869064. PMC9023794, F2
Pathway figure: Programmed Cell Death-Dependent Host Defense in Ocular Herpes Simplex Virus Infection
